Reaction: 2 nitric oxide + 2 H(+) + 2 Cytochromes-C-Reduced = 2 an oxidized c-type cytochrome + nitrous oxide + H2O
Mass and charge balanced.
Compounds:
- nitric oxide (MNXM1107902; chebi:16480), NO, charge 0, SMILES [N]=O
- H(+) (MNXM1; mnx:PROTON), H, charge 1, SMILES [H+]
- Cytochromes-C-Reduced (MNXM537; seedM:cpd26785), C34H32FeN4O4S2*2, charge -2, SMILES [*]SC(C)C1=C(C)C2=CC3=C(C(C)S[*])C(C)=C4C=C5C(C)=C(CCC(=O)[O-])C6=[N+]5[Fe-2]5(N2C1=CC1=C(C)C(CCC(=O)[O-])=C([CH+]6)N15)N43
- an oxidized c-type cytochrome (MNXM230; metacycM:Cytochromes-C-Oxidized), C34H32FeN4O4S2*2, charge -1, SMILES [*]SC(C)C1=C(C)C2=CC3=C(C(C)S[*])C(C)=C4C=C5C(C)=C(CCC(=O)[O-])C6=[N+]5[Fe-]5(N7C(=CC1=[N+]25)C(C)=C(CCC(=O)[O-])C7=C6)N43
- nitrous oxide (MNXM738430; chebi:17045), N2O, charge 0, SMILES N#[N+][O-]
- H2O (WATER; mnx:WATER), H2O, charge 0, SMILES [H]O[H]

The same reaction in each source database:
- ModelSEED: H2O + Nitrous oxide + 2 Cytochromes-C-Oxidized = 2 H+ + 2 NO + 2 Cytochromes-C-Reduced

Names: nitrogen oxide reductase; NITRIC-OXIDE-REDUCTASE-RXN.c; nitric oxide reductase (cytochrome c); nitrous oxide:ferricytochrome-c oxidoreductase; nitrous-oxide:(acceptor) oxidoreductase (NO-forming); NITRIC-OXIDE-REDUCTASE-RXN.p; nitric-oxide reductase (cytochrome c)
EC numbers: 1.7.2.5 (nitric-oxide reductase (cytochrome c))
Source identifiers: ModelSEED rxn20282, ModelSEED rxn20283
MetaNetX MNXR175600
